Imam2013 - Metabolic network in Rhodobacter sphaeroides (iRsp1140) (BioModels MODEL1304240000): Galactose metabolism
Organism: Cereibacter sphaeroides
3 reactions and 5 genes.

- UDP-glucose <=> UDP-D-galactose in the cytosol. UDP-galactose 4-epimerase, encoded by RSP_0159 or RSP_0520 or RSP_3989 or RSP_0652.
- ATP + D-Galactose <=> ADP + alpha-D-Galactose 1-phosphate in the cytosol. ATP:D-galactose 1-phosphotransferase, encoded by ?.
- UTP + alpha-D-Galactose 1-phosphate => Diphosphate + UDP-D-galactose in the cytosol. UTP:alpha-D-galactose-1-phosphate uridylyltransferase, encoded by ?.

Genes: RSP_0159, RSP_0520, RSP_3989, RSP_0652, ?